MNXR183117: reaction in the MetaNetX namespace

Reaction: UDP (MNXM1102128) + (Gal)1(*)2 (MNXM173986) = UDP-alpha-D-galactose (MNXM1104754)
Not balanced or not checked.
Compounds:
- UDP (MNXM1102128; chebi:58223), C9H11N2O12P2, charge -3, SMILES O=C1C=CN([C@@H]2O[C@H](COP(=O)([O-])OP(=O)([O-])[O-])[C@@H](O)[C@H]2O)C(=O)N1
- (Gal)1(*)2 (MNXM173986; seedM:cpd21673)
- UDP-alpha-D-galactose (MNXM1104754; chebi:66914), C15H22N2O17P2, charge -2, SMILES O=C1C=CN([C@@H]2O[C@H](COP(=O)([O-])OP(=O)([O-])O[C@H]3O[C@H](CO)[C@H](O)[C@H](O)[C@H]3O)[C@@H](O)[C@H]2O)C(=O)N1

The same reaction in each source database:
- ModelSEED rxn39653: UDP-galactose = UDP + (Gal)1(*)2
